EC 3.1.26.12: ribonuclease E (BRENDA) (part 3 of 4)

Schein, A.; Sheffy-Levin, S.; Glaser, F.; Schuster, G. The RNase E/G-type endoribonuclease of higher plants is located in the chloroplast and cleaves RNA similarly to the E. coli enzyme (2008), RNA, 14, 1057-1068.
Organisms: Arabidopsis thaliana
Natural substrates and products: RNA degradation in the chloroplast occurs via the polyadenylation-assisted degradation pathway, plant RNase E participates in the initial endonucleolytic cleavage of the polyadenylation-stimulated RNA degradation process in the chloroplast, perhaps in collaboration with the two other chloroplast endonucleases, RNase J and CSP41, overview; pSu3 + H2O -> ? (endonucleolytic cleavage, the precursor of the Escherichia coli tRNATyrSu3, cleavage upstream of the RNase P cleavage site in vitro and in vivo)
Substrates and products: 13mer nucleotide sequence of RNAI + H2O -> ? (endonucleolytic cleavage, a synthetic 13-nt oligoribonucleotide, representing the cleavage site of RNAI, from the 5' end, with the canonical RNase E cleavage site located between U5 and A6); pSu3 + H2O -> ? (endonucleolytic cleavage, the precursor of the Escherichia coli tRNATyrSu3, cleavage upstream of the RNase P cleavage site in vitro and in vivo, cleavage site mapping, overview, very low activity with the substrate mutants K546A and K552A, lack of Mg2+ leads to unspecific cleavage of pSu3 RNA to small oligoribonucleotides); RNA + H2O -> ? (endonucleolytic cleavage, the Arabidopsis enzyme uses single-stranded oligoribonucleotide and chloroplast RNA as substrates, and depends on the number of phosphates at the 5' end, is inhibited by structured RNA, and preferentially cleaves A/U-rich sequences, catalytic domain structure, overview)
Metals and ions: Mg2+ (dependent on, lack of Mg2+ leads to unspecific cleavage of pSu3 RNA to small oligoribonucleotides)
Inhibitors (-): EDTA (disrupts the oligomer); structured RNA (inhibits the plant enzyme)
Localisation: chloroplast (soluble fraction); no enzyme in the mitochondria
Source tissue: leaf
Subunits: catalytic domain structure, homology-based modelling, overview; oligomer (x * 115000, about, sequence calculation, x * 150000-160000, SDS-PAGE)
Molecular weight: 115000 Da (x * 115000, about, sequence calculation, x * 150000-160000, SDS-PAGE); 680000 Da (gel filtration, the 680 kDa complex is resistant to a high salt concentration of up to 2 M KCl , but is disrupted by 10 mM EDTA)
Cloning: DNA and amino acid sequence determination and analysis, sequence comparisons, expression in Escherichia coli
Names used: RNase E; RNase E/G-type endoribonuclease

Coros, C.J.; Piazza, C.L.; Chalamcharla, V.R.; Belfort, M. A mutant screen reveals RNase E as a silencer of group II intron retromobility in Escherichia coli (2008), RNA, 14, 2634-2644.
Organisms: Escherichia coli
Protein: gene rne
Variants: genetic screen with a Tn5 transposon library to identify Escherichia coli functions involved in retromobility of the Lactobacillus lactis LtrB intron, i.e. a group II intron recruiting cellular polymerases, nucleases, and DNA ligase to complete the retromobility process in Escherichia coli, isolation of an rne promoter region mutant with elevated retrohoming and retrotransposition levels, overview
Names used: RNase E

Koslover, D.J.; Callaghan, A.J.; Marcaida, M.J.; Garman, E.F.; Martick, M.; Scott, W.G.; Luisi, B.F. The crystal structure of the Escherichia coli RNase E apoprotein and a mechanism for RNA degradation (2008), Structure, 16, 1238-1244.
Organisms: Escherichia coli
Protein: rne (P21513)
Natural substrates and products: RNase E is an essential bacterial endoribonuclease involved in the turnover of messenger RNA and the maturation of structured RNA precursors in Escherichia coli, RNA degradation mechanism, overview
Substrates and products: RNA degradation mechanism, overview; RNase E preferres substrates possessing a 5'-monophosphate; upon catalytic activation, RNase E undergoes a marked conformational change characterized by the coupled movement of two RNA-binding domains to organize the active site; mRNA + H2O -> ?; tRNAPhe precursor + H2O -> ?
Metals and ions: Mg2+ (the magnesium ion is co-recruited with RNA during ligand binding); Zn2+ (conformation and activity of apo- and holoenzyme, modelling, overview); Zn2+ (the enzyme contains Zn2+)
Subunits: dimer (dimer of dimers, RNase E apoprotein, X-ray crystallography); tetramer (a pair of dimers, the quaternary organization of RNase E is flexible, modelling, apoprotein formation leads to a conformational change in which the 5' sensor and S1 subdomains move as a single unit through an angle between the apoprotein and holoprotein state, overview); tetramer (RNase E holoenzyme, X-ray crystallography)
Crystal structure: apoprotein, X-ray diffraction structure determination and analysis at 3.3 resolution, modelling using molecular replacement; RNase E catalytic domain in the apo-state, molecular replacement
Names used: RNase E

Lee, M.; Yeom, J.H.; Sim, S.H.; Ahn, S.; Lee, K. Effects of Escherichia coli RraA orthologs of Vibrio vulnificus on the ribonucleolytic activity of RNase E in vivo (2009), Curr. Microbiol., 58, 349-353.
Organisms: Escherichia coli, Escherichia coli KSL2003
Substrates and products: RNA I + H2O -> ? [Escherichia coli, Escherichia coli KSL2003]
Inhibitors (-): RraA [Escherichia coli]; RraAV1 (the coexpression of RraAV1 more efficiently inhibits RNase E action than coexpression of RraA) [Escherichia coli]; RraAV2 (RNA substrate-dependent inhibition of RraAV2 on RNase E) [Escherichia coli]
Names used: RNase E [Escherichia coli]

Spinelli, S.V.; Pontel, L.B.; Garcia Vescovi, E.; Soncini, F.C. Regulation of magnesium homeostasis in Salmonella: Mg2+ targets the mgtA transcript for degradation by RNase E (2008), FEMS Microbiol. Lett., 280, 226-234.
Organisms: Salmonella enterica
Protein: serovar typhimurium
Substrates and products: RNA + H2O -> ? (Mg2+ targets the mgtA transcript which encodes a Mg2+ transporter, for degradation by RNase E)
Metals and ions: Mg2+ (dependent on)
Cloning: expressed in Escherichia coli
Names used: RNase E

Yeom, J.H.; Go, H.; Shin, E.; Kim, H.L.; Han, S.H.; Moore, C.J.; Bae, J.; Lee, K. Inhibitory effects of RraA and RraB on RNAse E-related enzymes imply conserved functions in the regulated enzymatic cleavage of RNA (2008), FEMS Microbiol. Lett., 285, 10-15.
Organisms: Streptomyces coelicolor
Substrates and products: p23 RNA + H2O -> ?; RNA I + H2O -> ?
Inhibitors (-): RraA (in vitro cleavage of p23 RNA by 70 ng RNAse ES is inhibited by 38.9% by RraA); RraB (in vitro cleavage of p23 RNA by 70 ng RNAse ES is inhibited by 20.3% by RraB)
Cloning: expressed in Escherichia coli strain BZ99
Names used: RNase ES; Rne

Nurmohamed, S.; Vaidialingam, B.; Callaghan, A.J.; Luisi, B.F. Crystal structure of Escherichia coli polynucleotide phosphorylase core bound to RNase E, RNA and manganese: Implications for catalytic mechanism and RNA degradosome assembly (2009), J. Mol. Biol., 389, 17-33.
Organisms: Escherichia coli
Substrates and products: a proportion of PNPase is recruited into a multi-enzyme assembly, known as the RNA degradosome, through an interaction with the scaffolding domain of the endoribonuclease RNase E; RNA + H2O -> ?
Crystal structure: PNPase complexed with the recognition site from RNase E and with manganese in the presence or in the absence of modified RNA, hanging drop vapour diffusion method, using 0.2 M ammonium nitrate and 20% w/v PEG 3350 or 0.2 M diammonium hydrogen citrate and 17% PEG 3350
Names used: RNase E

Mackie, G.A.; Coburn, G.A.; Miao, X.; Briant, D.J.; Prudhomme-Genereux, A.; Stickney, L.M.; Hankins, J.S. Preparation of the Escherichia coli RNase E protein and reconstitution of the RNA degradosome (2008), Methods Enzymol., 447, 199-213.
Organisms: Escherichia coli, Escherichia coli GM402 BL21(DE3)
Substrates and products: the C-terminus of this enzyme serves as a scaffold to which other components of the RNA degradosome bind including the phosphorolytic 3'-exonuclease, polynucleotide phosphorylase, the DEAD-box RNA helicase RhlB, and the glycolytic enzyme enolase. The DEAD-box RNA helicases CsdA and RhlE and the RNA binding protein Hfq may bind to RNase E in place of one or more of the prototypical components. [Escherichia coli, Escherichia coli GM402 BL21(DE3)]; RNA + H2O -> ? [Escherichia coli, Escherichia coli GM402 BL21(DE3)]
Purification: ammonium sulfate precipitation, Toyopearl column filtration chromatography, and Affi-Gel blue column chromatography [Escherichia coli]
Renaturation: the diluted Rne is dialyzed against two changes of 100 volumes each of 60 mM NH4Cl, 0.1 mM dithiothreitol, and 10% (v/v) glycerol at 4°C for at least 20 h [Escherichia coli]
Names used: RNase E [Escherichia coli]; Rne protein [Escherichia coli]

Kime, L.; Jourdan, S.S.; McDowall, K.J. Identifying and characterizing substrates of the RNase E/G family of enzymes (2008), Methods Enzymol., 447, 215-241.
Organisms: Escherichia coli
Substrates and products: 5'-GGGACAGUAUUUG-3' + H2O -> ?; 9S precursor RNA + H2O -> p5S RNA + ?
KM: 0.00207 mM for 5'-GGGACAGUAUUUG-3' (in 25 mM bis-Tris-propane (pH 8.3), 15 mM MgCl2, 100 mM NaCl, 0.1% (v/v) Triton X-100, and 1 mM dithiothreitol)
kcat: 1.4 s-1 for 5'-GGGACAGUAUUUG-3' (in 25 mM bis-Tris-propane (pH 8.3), 15 mM MgCl2, 100 mM NaCl, 0.1% (v/v) Triton X-100, and 1 mM dithiothreitol)
Purification: immobilized metal affinity chromatography and Superdex 200 gel filtration
Names used: RNase E

Hammarloef, D.L.; Hughes, D. Mutants of the RNA-processing enzyme RNase E reverse the extreme slow-growth phenotype caused by a mutant translation factor EF-Tu (2008), Mol. Microbiol., 70, 1194-1209.
Organisms: Salmonella enterica
Protein: serovar typhimurium
Substrates and products: 9S RNA + H2O -> 5S RNA + ?
Names used: RNase E

Khemici, V.; Poljak, L.; Luisi, B.F.; Carpousis, A.J. The RNase E of Escherichia coli is a membrane-binding protein (2008), Mol. Microbiol., 70, 799-813.
Organisms: Escherichia coli, Escherichia coli KSL2000
Substrates and products: 9SA RNA + H2O -> ? (9Sa is a fragment of the 9S precursor of 5S rRNA) [Escherichia coli, Escherichia coli KSL2000]; RNA + H2O -> ? [Escherichia coli, Escherichia coli KSL2000]
Localisation: membrane (localized to the inner cytoplasmic membrane, segment-A is necessary and sufficient for RNase E binding to membranes) [Escherichia coli]
Variants: N305D (the mutation is localized in the catalytic domain of RNase E) [Escherichia coli]
Subunits: tetramer (co-sedimentation) [Escherichia coli]
Molecular weight: 464000 Da (co-sedimentation) [Escherichia coli]
Cloning: expressed in Escherichia coli BL21(DE3) cells [Escherichia coli]
Purification: Ni-NTA column chromatography [Escherichia coli]
Renaturation: RNase E is renatured on the Ni-NTA resin by decreasing the concentration of urea to 0.8 M [Escherichia coli]
Names used: RNase E (RNase E is an essential endoribonuclease involved in RNA processing and mRNA degradation) [Escherichia coli]

Schuck, A.; Diwa, A.; Belasco, J.G. RNase E autoregulates its synthesis in Escherichia coli by binding directly to a stem-loop in the rne 5' untranslated region (2009), Mol. Microbiol., 72, 470-478.
Organisms: Escherichia coli
Substrates and products: RNase E autoregulates its production by governing the decay rate of RNase E mRNA by binding directly to a stem-loop in the rne gene 5' untranslated region; RNA + H2O -> ?
Names used: RNase E

Singh, D.; Chang, S.J.; Lin, P.H.; Averina, O.V.; Kaberdin, V.R.; Lin-Chao, S. Regulation of ribonuclease E activity by the L4 ribosomal protein of Escherichia coli (2009), Proc. Natl. Acad. Sci. USA, 106, 864-869.
Organisms: Escherichia coli
Protein: strains N3433 and BZ453
Substrates and products: RNA + H2O -> ?
Inhibitors (-): ribosomal protein L4 (L4 interacts with a site outside of the catalytic domain at the C-terminal domain of RNase E to regulate the endoribonucleolytic functions of the enzyme thus inhibiting RNase E-specific cleavage in vitro)
Cloning: FLAG-tagged RNase E is expressed in Escherichia coli BL21(DE3) cells
Purification: FLAG-tagged RNase E is purified by affinity chromatography
Names used: RNase E

Zhang, Y.; Hong, G. Post-transcriptional regulation of NifA expression by Hfq and RNase E complex in Rhizobium leguminosarum bv. viciae (2009), Acta Biochim. Biophys. Sin. (Shanghai), 41, 719-730.
Organisms: Rhizobium leguminosarum bv. viciae
Protein: 8401/pRL1JI
Substrates and products: 82 nt of the NifA mRNA + H2O host factor required-dependent RNase E cleavage of NifA mRNA is essential for NifA translation. Cleavage site is located at 32 nucleotides upstream of the NifA translational start codon; products: (not stated); 82 nt of the NifA mRNA + H2O host factor required-dependent RNase E cleavage of NifA mRNA is essential for NifA translation. Cleavage site is located at 32 nucleotides upstream of the NifA translational start codon; products: 8401/pRL1JI
Activators (+): host factor required is essential for the cleavage activity of the RNase E complex
Inhibitors (-): RNase E complex loses cleavage activity in the absence of host factor required
Function: physiological function RNase E is involved in the post-transcriptional regulation of NifA expression. Host factor required-dependent RNase E cleavage is essential for NifA translation, probably by making ribosome-binding sites accessible
Molecular weight: 180000 mass spectrometry analysis
Cloning: overexpressed in Escherichia coli ER2566
Purification: by ammonium sulfate precipitation and cation-exchange chromatography
Names used: RNase E

Erce, M.A.; Low, J.K.; March, P.E.; Wilkins, M.R.; Takayama, K.M. Identification and functional analysis of RNase E of Vibrio angustum S14 and two-hybrid analysis of its interaction partners (2009), Biochim. Biophys. Acta, 1794, 1107-1114.
Organisms: Escherichia coli, Photobacterium angustum S14
Protein: rne (P21513) [Escherichia coli]; Q1ZS71 [Photobacterium angustum S14]
Substrates and products: 16s rRNA + H2O -> ? [Escherichia coli]; 16s rRNA + H2O -> ? (RNase E completely suppresses the accumulation of the 16.5S RNA intermediate in the Escherichia coli rne-1 strain) [Photobacterium angustum S14]; Escherichia coli enolase and its RNase E enolase-binding site demonstrate positive interactions. PNPase-binding site of RNase E interacts with Vibrio angustum S14 or Escherichia coli PNPase [Escherichia coli]; RNase E enolase-binding site interacts with enolase from both Vibrio angustum S14 and Escherichia coli. The C-terminal half of RNase E interacts with Vibrio angustum S14 or Escherichia coli PNPase. C-terminal half of RNase E is capable of self-interaction [Photobacterium angustum S14]
Function: physiological function (RNase E microdomain sequences are well-conserved with those described in Escherichia coli. The RNase E C-terminal half is less conserved and structured than its N-terminal half. RNase E is a hub protein with multiple interaction interfaces that are under different evolutionary pressures. RNase E can rescue the temperature sensitive rne-1 phenotype of Escherichia coli) [Photobacterium angustum S14]
Molecular weight: 122600 Da (calculated from sequence) [Photobacterium angustum S14]
Cloning: fragments of RNase E, either containing the enolase-binding microdomain (residues 833-851), the PNPase-binding site (residues 844-1061) or both (residues 734-1061) [Escherichia coli]; rne gene amplified and subcloned into pCR-BluntII-TOPO vector to generate pTOPOS14Rne. Expression plasmid pBADS14Rne constructed by excising the rne gene as a 3.3 kb gene Nco I-Pme I fragment from pTOPOS14Rne and inserting the fragment into the medium copy number plasmid pBADlacZ, putting RNase E expression under the control of the arabinose inducible promoter PBAD, and transformed into Escherichia coli AC23 (rne-1). RNase E putative enolase-binding microdomain (residues 885-909) and the putative PNPase-binding microdomain from S14 RNase E (residues 1015-1094) cloned [Photobacterium angustum S14]
Names used: RNase E [Escherichia coli, Photobacterium angustum S14]

Zhou, L.; Zhao, M.; Wolf, R.Z.; Graham, D.E.; Georgiou, G. Transcriptional regulation of the Escherichia coli gene rraB, encoding a protein inhibitor of RNase E (2009), J. Bacteriol., 191, 6665-6674.
Organisms: Escherichia coli
Substrates and products: rne-lacZ transcript + H2O -> ?
Inhibitors (-): RraB binds to the C-terminal region of RNase E, thus affecting both the protein composition of the degradosome and the endonucleolytic activity of RNase E. The glmS852::Tn5 allele results in an approximately 50% lower intracellular concentration of uridine 5'-diphospho-N-acetyl-glucosamine and confers a 5fold increase in the level of rraB mRNA, thereby lowering the RNase E activity. Reduction in cellular concentration of uridine 5'-diphospho-N-acetyl-glucosamine by the glmS852::Tn5 allele mediating a 2fold increase in beta-galactosidase activity from a chromosomal fusion of the 5' untranslated region of the rne gene to lacZ, results in increased expression of RraB, which may modulate the action of RNase E
Names used: RNase E

Nishio, S.Y.; Itoh, T. Arginine-rich RNA binding domain and protein scaffold domain of RNase E are important for degradation of RNAI but not for that of the Rep mRNA of the ColE2 plasmid (2009), Plasmid, 62, 83-87.
Organisms: Escherichia coli
Substrates and products: RNase E cleaves the 217-nt RNAs at internal sites in an arginine-rich RNA binding domain-independent manner and about 180-nt degradation intermediates are formed; Rep mRNA + H2O -> ? (the arginine-rich RNA binding domain and the protein scaffold domain of RNase E are dispensable for degradation of the replication initiator protein (Rep) mRNA of the ColE2 plasmid); RNA I + H2O -> ? (the arginine-rich RNA binding domain of RNase E and the protein scaffold domain of RNase E is important for successive exoribonucleolytic degradation of RNAI, suggesting involvement of RhlB. RNase E-PNPase complex formation is not essential for RNAI degradation)
Function: malfunction (RNAI signals of the DELTA225 mutant lacking the PNPase binding region are similar to those of the wild-type strain. RNAI degradation intermediate accumulates in the DELTA374 mutant lacking the PNPase binding region and protein scaffold domain, which binds to RhlB and enolase, as compared with that in the wild-type strain)
Names used: RNase E

Nurmohamed, S.; McKay, A.R.; Robinson, C.V.; Luisi, B.F. Molecular recognition between Escherichia coli enolase and ribonuclease E (2010), Acta Crystallogr. Sect. D, 66, 1036-1040.
Organisms: Escherichia coli
Protein: rne (P21513)
Crystal structure: enolase bound to its cognate site from RNase E, residues 823-850, X-ray diffraction structure determination and analysis at 1.9 A resolution; the crystal structure of enolase bound to its cognate site from RNase E, residues 823-850, at 1.9 A resolution. The structure suggests that enolase may help to organize an adjacent conserved RNA-binding motif in RNase E
Names used: RNase E; Rne

Maeda, T.; Wachi, M. Corynebacterium glutamicum RNase E/G-type endoribonuclease encoded by NCgl2281 is involved in the 5 maturation of 5S rRNA (2011), Arch. Microbiol., 194, 65-73.
Organisms: Corynebacterium glutamicum, Corynebacterium glutamicum ATCC 31831
Protein: gene NCgl2281 [Corynebacterium glutamicum, Corynebacterium glutamicum ATCC 31831]
Function: malfunction (an NCgl2281 knockout mutant accumulates 5S rRNA precursor molecules. The processing of 16S and 23S rRNA, tRNA, and tmRNA is normal in the mutant cells. Primer extension analysis reveals that the RNase E/G orthologue cleaves at the -1 site of the 5' end of 5S rRNA. Mapping of the 5' and 3' ends of 5S rRNA precursors in NCgl2281 knockout mutant, overview) [Corynebacterium glutamicum]; physiological function (NCgl2281 endoribonuclease is involved in the 5' maturation of 5S rRNA) [Corynebacterium glutamicum]; physiological function (knockout mutant cells accumulate 5S rRNA precursor molecules. The processing of 16S and 23S rRNA, tRNA, and tmRNA is normal. RNase E/G cleaves at the -1 site of the 5' end of 5S rRNA. 3' maturation is essentially unaffected) [Corynebacterium glutamicum]
Names used: NCgl2281 [Corynebacterium glutamicum]; RNase E/G [Corynebacterium glutamicum]; RNase E/G-type endoribonuclease [Corynebacterium glutamicum]

Lee, M.; Yeom, J.H.; Jeon, C.O.; Lee, K. Studies on a Vibrio vulnificus functional ortholog of Escherichia coli RNase E imply a conserved function of RNase E-like enzymes in bacteria (2011), Curr. Microbiol., 62, 861-865.
Organisms: Vibrio vulnificus
Protein: Q7MM07
Substrates and products: BR13 + H2O -> ? (i.e. an oligonucleotide that contains the RNase E target site of RNA I. The N-terminal part of the enzyme from Vibrio vulnificus shows the cleavage specificity and activity of the enzyme from Escherichia coli); N-RneV has cleavage activity and specificity of RNase E on RNase E-targeted sequence of RNA I (BR13)
Function: physiological function (both the full-length and the N-terminal part of RNase EV functionally complement Escherichia coli RNase E and their expression consequently supports normal growth of RNase E-depleted Escherichia coli cells. Escherichia coli cells expressing N-RneV show copy numbers of ColE1-type plasmid similar to that of Escherichia coli cells expressing N-Rne)
Variants: both the full-length and the N-terminal part of RNase EV (N-RneV) functionally complement Escherichia coli RNase E and their expression consequently supports normal growth of RNase E-depleted Escherichia coli cells
Subunits: x * 170000, SDS-PAGE, x * 11000, calculated
Molecular weight: 11000 Da (x * 170000, SDS-PAGE, x * 11000, calculated); 170000 Da (x * 170000, SDS-PAGE, x * 11000, calculated)
Names used: RNase EV

Hammarloef, D.L.; Liljas, L.; Hughes, D. Temperature-sensitive mutants of RNase E in Salmonella enterica (2011), J. Bacteriol., 193, 6639-6650.
Organisms: Salmonella enterica
Protein: serovar typhimurium
Function: physiological function (RNase E is a key component of the RNA degradosome, a multienzyme complex hat plays a central role in mRNA turnover and the processing of stable RNA in eubacteria. The degradosome is composed of a tetramer of RNase E molecules interacting via their N-terminal regions, with the C-terminal end of each RNase E molecule complexed with a monomer of RhlB, a dimer of enolase, and a trimer of PNPase)
Variants: A327P (site-directed mutagensis, temperature-sensitive mutant); A327P (mutation in N-terminal part of enzyme, temperature-sensitive mutation that is able to suppress the slow growth caused by the mutation tufA499 at permissive temperatures. In addition, mutation causes a large increase 503 in rne mRNA steady state levels); A448V (site-directed mutagensis, the mutation causes steric problemes and leads to conformational changes); C471Y (site-directed mutagensis, the mutation causes steric problemes and leads to conformational changes); G113D (site-directed mutagensis, the mutation causes steric problemes and leads to conformational changes); G66C (site-directed mutagensis, temperature-sensitive mutant, the mutation causes steric problemes and leads to conformational changes); G66C (mutation in N-terminal part of enzyme, temperature-sensitive mutation that is able to suppress the slow growth caused by the mutation tufA499 at permissive temperatures. In addition, mutation causes a large increase 503 in rne mRNA steady state levels); I207N (site-directed mutagensis, temperature-sensitive mutant, the mutation reduces the nonpolar contacts in the core, which may lead to a less stable protein); I207N (mutation in N-terminal part of enzyme, temperature-sensitive mutation that is able to suppress the slow growth caused by the mutation tufA499 at permissive temperatures. In addition, mutation causes a large increase 503 in rne mRNA steady state levels); I207S (site-directed mutagensis, temperature-sensitive mutant, the mutation reduces the nonpolar contacts in the core, which may lead to a less stable protein); I207S (mutation in N-terminal part of enzyme, temperature-sensitive mutation that is able to suppress the slow growth caused by the mutation tufA499 at permissive temperatures. In addition, mutation causes a large increase 503 in rne mRNA steady state levels); L424R (site-directed mutagensis, the mutation reduces the nonpolar contacts in the core, which may lead to a less stable protein); identification of the EF-Tu mutation, tufA499, with a slow-groth phenotype, structural basis of properties of suppressors of the mutation, overview. Isolation and identification of temperature-sensitive mutations in RNase E that suppress the slow growth of tufA499. Mutations in rne affect the steady-state level of RNase E mRNA. The rne ts and ts suppressor mutations affect 9S to 5S rRNA processing, growrh profiles, overview. The ts mutations in RNase E affect the maturation of hisR tRNAHis; V459G (site-directed mutagensis, the mutation reduces the nonpolar contacts in the core, which may lead to a less stable protein)
Names used: RNase E

Ikeda, Y.; Yagi, M.; Morita, T.; Aiba, H. Hfq binding at RhlB-recognition region of RNase E is crucial for the rapid degradation of target mRNAs mediated by sRNAs in Escherichia coli (2011), Mol. Microbiol., 79, 419-432.
Organisms: Escherichia coli
Substrates and products: RNA chaperon Hfq along with Hfq-binding sRNAs stably binds to RNase E in Escherichia coli. The role of the Hfq-RNase E interaction is to recruit RNase E to target mRNAs of sRNAs resulting in the rapid degradation of the mRNA-sRNA hybrid. The scaffold region of RNase E can be deleted up to residue 750 without losing the ability to cause the rapid degradation of target mRNAs mediated by Hfq/sRNAs. The truncated RNase E750 can still bind to Hfq although the truncation significantly reduces the Hfq-binding ability. Deletion of the 702-50 region greatly impairs the ability of RNase E to cause the degradation of ptsG mRNA. A polypeptide corresponding to the scaffold region binds to Hfq without the help of RNA. Overexpression of RhlB partially inhibits the Hfq binding to RNase E and the rapid degradation of ptsG mRNA
Inhibitors (-): overexpression of RhlB partially inhibits the Hfq binding to RNase E and the rapid degradation of ptsG mRNA
Function: physiological function (RNase E is responsible for the functional interaction with Hfq to cause the sRNA-mediated destabilization of target mRNAs. the RNA chaperon Hfq along with Hfq-binding sRNAs stably binds to RNase E in Escherichia coli. The role of the Hfq-RNase E interaction is to recruit RNase E to target mRNAs of sRNAs resulting in the rapid degradation of the mRNA-sRNA hybrid. The C-terminal scaffold region of RNase E is responsible for the interaction with Hfq. Mutational interaction analysis, overview)
Variants: the scaffold region of RNase E to bind Hfq can be deleted up to residue 750 without losing the ability to cause the rapid degradation of target mRNAs mediated by Hfq/sRNAs. The truncated RNase E750 can still bind to Hfq although the truncation significantly reduces the Hfq-binding ability. Deletion of the 702-750 region greatly impairs the ability of RNase E to cause the degradation of ptsG mRNA; The scaffold region of RNase E can be deleted up to residue 750 without losing the ability to cause the rapid degradation of target mRNAs mediated by Hfq/sRNAs. The truncated RNase E750 can still bind to Hfq although the truncation significantly reduces the Hfq-binding ability. Deletion of the 702-750 region greatly impairs the ability of RNase E to cause the degradation of ptsG mRNA. A polypeptide corresponding to the scaffold region binds to Hfq without the help of RNA. Overexpression of RhlB partially inhibits the Hfq binding to RNase E and the rapid degradation of ptsG mRNA
Cloning: recombinant expression of FLAG-tagged truncation mutants
Names used: RNase E

Garrey, S.M.; Mackie, G.A. Roles of the 5-phosphate sensor domain in RNase E (2011), Mol. Microbiol., 80, 1613-1624.
Organisms: Escherichia coli
Protein: rne (P21513)
Function: physiological function the phosphate sensor domain in the enzyme is required for efficient autoregulation of RNase E synthesis. Impact of the 5'-sensor on mRNA stability, overview; physiological function viable mutations affecting the 5'-phosphate sensor of RNase E, including R169Q or T170A, become lethal when combined with deletions removing part of the non-catalytic C-terminal domain of RNase E. The phosphate sensor is required for efficient autoregulation of RNase E synthesis as RNase E R169Q is strongly overexpressed with accumulation of proteolytic fragments. In addition, mutation of the phosphate sensorstabilizes the rpsT P1 mRNA as much as sixfold and slows the maturation of 16S rRNA. The decay of other model mRNAs and the processing of several tRNA precursors are unaffected by mutations in the phosphate sensor
Variants: E R169Q mutant protein is strongly overexpressed with accumulation of proteolytic fragments; viable mutations affecting the 5'-phosphate sensor of RNase E, including R169Q or T170A, become lethal when combined with deletions removing part of the non-catalytic C-terminal domain of RNase E. Mutation of the phosphate sensor stabilizes the rpsT P1 mRNA as much as sixfold and slows the maturation of 16S rRNA. In contrast, the decay of other model mRNAs and the processing of several tRNA precursors are unaffected by mutations in the phosphate sensor; deletion of residues C-terminal to position 529 in the absence of other mutations still permit growth of cells. Deletion strain exhibits smaller colony size and reduced growth rates in liquid media. Additional shorter deletions spanning individual microdomains in the C-terminal scaffold region including the Arg-rich region, residues 608-644, the extended Arg-rich region with a putative coil-coil domain, residues 589-723, the RhlB binding site, residues 698–762, the enolase binding site, residues 833-850, or the PNPase binding site, residues 1021-1061, are viable, too; R1269Q/DELTA530-1061 mutation is lethal; R1269Q/DELTA589-1061 mutation is lethal; R1269Q/DELTA730-1061 mutant is viable; R169Q site-directed mutagensis, the viable mutation in the 5'-phosphate sensor of RNase E, becomes lethal in combination with deletions removing part of the non-catalytic C-terminal domain of RNase E. Loss of autoregulation in R169Q; T170A site-directed mutagensis, the viable mutation in the 5'-phosphate sensor of RNase E, becomes lethal in combination with deletions removing part of the non-catalytic C-terminal domain of RNase E; T170A/DELTA530-1061 mutant is viable, with small colony sizes; T170A/DELTA589-1061 mutant is viable, with small colony sizes
Names used: RNase E

Stazic, D.; Lindell, D.; Steglich, C. Antisense RNA protects mRNA from RNase E degradation by RNA-RNA duplex formation during phage infection (2011), Nucleic Acids Res., 39, 4890-4899.
Organisms: Prochlorococcus sp., Prochlorococcus sp. MED4
Substrates and products: fluorogenic cleavage assay [Prochlorococcus sp., Prochlorococcus sp. MED4]
Metals and ions: Mg2+ (optimum concentration 12 mM) [Prochlorococcus sp.]
Function: physiological function (extraordinarily long antisense RNAs of 3.5 and 7 kb protect a set of mRNAs from RNase E degradation that accumulate during phage infection. These antisense RNA-mRNA duplex formations mask single-stranded recognition sites of RNase E, leading to increased stability of the mRNAs. The interactions directly modulate RNA stability and provide an explanation for enhanced transcript abundance of certain mRNAs during phage infection) [Prochlorococcus sp.]
pH optimum: 9 [Prochlorococcus sp.]
Temperature optimum: 35 °C [Prochlorococcus sp.]
Cloning: recombinant overexpression of the His-tagged enzyme in Escherichia coli [Prochlorococcus sp.]
Purification: recombinant His-tagged enzyme from Escherichia coli by nickel affinity chromatography [Prochlorococcus sp.]
Application: medicine (extraordinarily long antisense RNAs of 3.5 and 7 kb protect a set of mRNAs from RNase E degradation that accumulate during phage infection. These antisense RNA-mRNA duplex formations mask single-stranded recognition sites of RNase E, leading to increased stability of the mRNAs. The interactions directly modulate RNA stability and provide an explanation for enhanced transcript abundance of certain mRNAs during phage infection) [Prochlorococcus sp.]
Names used: RNase E [Prochlorococcus sp.]